Type: complex
Organism: Homo sapiens

Targets:
[this complex] up-regulates BRCA1 (indirect). PMID 18985065
[this complex] up-regulates BRCA2 (indirect). PMID 18985065

Regulator: Fanconi anemia ID complex
Identifier: SIGNOR-C302
Members: FANCD2, FANCI